Organism: Schizosaccharomyces pombe
Source: Gene Ontology annotations (PomBase)

Targets (7):
- sck1 (SPAC1B9.02c), serine/threonine protein kinase S6K family Sck1: target of protein serine/threonine kinase activity, direct assay, PMID 22976295
- sck2 (SPAC22E12.14c), serine/threonine protein kinase S6K family Sck2: target of protein serine/threonine kinase activity, direct assay, PMID 22976295; target of protein serine/threonine kinase activity, experiment, during or as part of cellular response to nutrient, negative regulation of G2/M transition of mitotic cell cycle, PMID 26776736
- psk1 (SPCC4G3.08), serine/threonine protein kinase S6K family Psk1: target of protein serine/threonine kinase activity, direct assay, during or as part of positive regulation of cytoplasmic translation, PMID 22976295
- mei2 (SPAC27D7.03c), RNA-binding protein Mei2: target of protein serine/threonine kinase activity, direct assay, during or as part of negative regulation of cell cycle switching, mitotic to meiotic cell cycle, PMID 24741065
- ste11 (SPBC32C12.02), DNA-binding transcription factor Ste11: target of protein serine/threonine kinase activity, direct assay, PMID 28671615
- iss10 (SPAC7D4.14c), protein Iss10: target of protein serine/threonine kinase activity, direct assay, during or as part of positive regulation of nuclear mRNA surveillance of meiosis-specific transcripts, PMID 33574613
- sfp1 (SPAC16.05c), transcription factor Sfp1: target of protein serine/threonine kinase activity, direct assay, PMID 38051102

Protein: tor2
Regulator gene: SPBC216.07c, TORC1 serine/threonine protein kinase Tor2
